# uncharacterized oxidoreductase
KEGG ortholog K14189
Symbol: dltE
EC: 1.-.-.-

## Functional classification
KEGG Orthology (KO) > Not Included in Pathway or Brite > Unclassified: metabolism > Enzymes with EC numbers

## Genes in model organisms
Bacillus subtilis subsp. subtilis 168: dltE

## Cross-references
COG: COG3967

## References
Perego M et al. Incorporation of D-alanine into lipoteichoic acid and wall teichoic acid in Bacillus subtilis. Identification of genes and regulation. J Biol Chem 270:15598-606 (1995) PMID:7797557
